A biochemical reaction

Equation
5,10-Methylenetetrahydromethanopterin + Coenzyme F420 + H+ <=> 5,10-Methenyltetrahydromethanopterin + Reduced coenzyme F420

Compounds
* H+ (C00080, H)
* Coenzyme F420 (C00876, C29H36N5O18P)
* Reduced coenzyme F420 (C01080, C29H38N5O18P)
* 5,10-Methenyltetrahydromethanopterin (C04330, C31H44N6O16P)
* 5,10-Methylenetetrahydromethanopterin (C04377, C31H45N6O16P)

Substrate-product pairs
* 5,10-Methenyltetrahydromethanopterin / 5,10-Methylenetetrahydromethanopterin (RC00202)
* Coenzyme F420 / Reduced coenzyme F420 (RC02628)

Pathways
* Methane metabolism (map00680)
* Metabolic pathways (map01100)
* Microbial metabolism in diverse environments (map01120)
* Carbon metabolism (map01200)

Modules
* Methanogenesis, CO2 => methane (M00567)

The reaction described above: 5,10-methylenetetrahydromethanopterin:coenzyme-F420 oxidoreductase
KEGG reaction R04456

Enzymes
* 1.5.99.10 Transferred to (EC 1.5.98.1)

Orthologs
* methylenetetrahydromethanopterin dehydrogenase (mtd, K00319)

Cross-references
* RHEA: 16724
